Organism: Homo sapiens
Source: PhosphoSitePlus regulatory sites

Modified sites with a known effect (9):
- T19 phosphorylation: YRYQDEDtPPLEHSP | function: protein stabilization; molecular association, regulation; protein conformation; palmitoylation | process: neural plasticity | protein binding: Calmodulin (induced); PIN1 (induced) | PMID 29118000; 32231520; 32256312
- S25 phosphorylation: DTPPLEHsPAHLPNQ | function: protein stabilization; molecular association, regulation; protein conformation; palmitoylation | process: neural plasticity | protein binding: PIN1 (induced) | PMID 32231520; 32256312
- S73 phosphorylation: ITLERGNsGLGFSIA | domain PDZ | function: molecular association, regulation | protein binding: NMDAR1 (disrupted) | note: in mature synapses;  CaMKII was unable to trigger the complex separation in the presence of a calpain inhibitor. | PMID 25393018
- S78 phosphorylation: GNSGLGFsIAGGTDN | domain PDZ | function: molecular association, regulation | protein binding: NMDAR2B (disrupted); Stargazin (disrupted) | other binding: Other (disrupted) | note: inhibits binding to AVLX-144 | PMID 34761188
- S116 phosphorylation: GRLRVNDsILFVNEV | domain PDZ | function: molecular association, regulation | protein binding: Stargazin (induced); NMDAR2B (induced) | other binding: Other (disrupted) | note: inhibits binding to AVLX-144 | PMID 34761188
- S295 phosphorylation: PTSPRRYsPVAKDLL | domain PDZ_assoc | process: neural plasticity | PMID 34665640
- Y397 phosphorylation: AQYKPEEySRFEAKI | function: molecular association, regulation; protein conformation | protein binding: Stargazin (induced) | note: regulates binding affinity; phosphorylation at Y397 induced a signi?cant increase in a?nity | PMID 24587199; 28692247
- Y523 phosphorylation: REDSVLSyETVTQME | function: activity, induced; molecular association, regulation; phosphorylation | process: neural plasticity; apoptosis, induced | protein binding: Pyk2 (induced) | note: activation of NMDA receptor function, NR2A phosphorylation;  neural excitotoxicity increased | PMID 22709448; 24981431
- S561 phosphorylation: EFPDKFGsCVPHTTR | domain Guanylate_kin | process: neural plasticity; cytoskeletal reorganization | note: dendritic spine morphogenesis | PMID 22807451

Protein: DLG4 (discs large MAGUK scaffold protein 4)
Protein type: Adaptor/scaffold
UniProt: P78352
